Organism: Vibrio atlanticus (strain LGP32) (Vibrio splendidus (strain Mel32))

Regulator: HTH-type transcriptional regulator BetI, gene betI (VS_II0056), UniProt B7VQ27
  Function: Repressor involved in the biosynthesis of the osmoprotectant glycine betaine. It represses transcription of the choline transporter BetT and the genes of BetAB involved in the synthesis of glycine betaine (By similarity).

Sub-pathway: betaine from betaine aldehyde
Step 1 of 1: Betaine aldehyde dehydrogenase, gene betB (VS_II0057), UniProt B7VQ28, EC 1.2.1.8
  betaine aldehyde + NAD(+) + H2O => glycine betaine + NADH + 2 H(+) [RHEA:15305]
  Cofactors: K(+)
  Evidence for the pathway: by sequence model

Pathway: betaine biosynthesis via choline pathway (amine and polyamine biosynthesis) in Vibrio atlanticus (strain LGP32) (Vibrio splendidus (strain Mel32)).
